EC 2.7.1.11, 6-phosphofructokinase (SABIO-RK enzyme)
Other names: ATP:D-fructose-6-phosphate 1-phosphotransferase; phosphohexokinase; phosphofructokinase I; phosphofructokinase (phosphorylating); 6-phosphofructose 1-kinase; ATP-dependent phosphofructokinase; D-fructose-6-phosphate 1-phosphotransferase; fructose 6-phosphate kinase; fructose 6-phosphokinase; nucleotide triphosphate-dependent phosphofructokinase; phospho-1,6-fructokinase; PFK
Class: Transferases > Transferring phosphorous-containing groups > Phosphotransferases with an alcohol group as acceptor

Reactions measured:
- beta-D-Fructose 6-phosphate + ATP <-> beta-D-Fructose 1,6-bisphosphate + ADP
- UTP + D-Fructose 6-phosphate <-> UDP + D-Fructose 1,6-bisphosphate
- CTP + D-Fructose 6-phosphate <-> CDP + D-Fructose 1,6-bisphosphate
- ITP + D-Fructose 6-phosphate <-> IDP + D-Fructose 1,6-bisphosphate
- ATP + Sedoheptulose 7-phosphate <-> ADP + Sedoheptulose 1,7-bisphosphate
- UTP + Sedoheptulose 7-phosphate <-> UDP + Sedoheptulose 1,7-bisphosphate
- CTP + Sedoheptulose 7-phosphate <-> CDP + Sedoheptulose 1,7-bisphosphate
- ITP + Sedoheptulose 7-phosphate <-> IDP + Sedoheptulose 1,7-bisphosphate
- ATP + Adenosine <-> ADP + AMP
- ATP + D-Fructose <-> ADP + D-Fructose 1-phosphate
- ATP + D-Fructose 6-phosphate <-> ADP + D-Fructose 1,6-bisphosphate
- ATP + D-Fructose 6-phosphate <-> ADP + D-Fructose 2,6-bisphosphate
- ATP + D-Ribose 5-phosphate <-> ADP + D-Ribose 1,5-bisphosphate
- ATP + D-Tagatose 6-phosphate <-> ADP + D-Tagatose 1,6-bisphosphate
- CTP + D-Tagatose 6-phosphate <-> CDP + D-Tagatose 1,6-bisphosphate
- UTP + D-Tagatose 6-phosphate <-> UDP + D-Tagatose 1,6-bisphosphate
- ITP + D-Tagatose 6-phosphate <-> IDP + D-Tagatose 1,6-bisphosphate
- ATP + D-Fructose 1-phosphate <-> ADP + D-Fructose 1,6-bisphosphate
- ATP + 6-Aminofructose 6-phosphate <-> ADP + 6-Aminofructose 1,6-bisphosphate
- GTP + D-Fructose 6-phosphate <-> GDP + D-Fructose 1,6-bisphosphate
- D-Fructose 6-phosphate + Adenosine 5-O-(3-thiotriphosphate) <-> ADP + D-Fructose 6-phosphate-gamma-S
- ATP + Glucose 6-phosphate <-> ADP + Glucose 1,6-bisphosphate
- ATP + Ribose <-> ADP + Ribose 1-phosphate
- D-Fructose 6-phosphate + 1-Carboxymethyl-ATP <-> D-Fructose 1,6-bisphosphate + 1-Carboxymethyl-ADP
- ATP + D-Psicose 6-phosphate <-> ADP + D-Psicose 1,6-bisphosphate
- ATP + L-Sorbose 6-phosphate <-> ADP + L-Sorbose 1,6-bisphosphate
- ATP + 2,5-Anhydro-D-mannitol 1-phosphate <-> ADP + 2,5-Anhydro-D-mannitol 1,6-bisphosphate
- ATP + Fructose 6-phosphate <-> ADP + Fructose 1,6-bisphosphate